# Fur regulon

Organism: Geobacter sulfurreducens PCA
Source: RegPrecise 3
Regulator type: Transcription factor
Regulation mode: repressor (activator)
Size: 8 genes in 4 operons
Method: comparative genomics reconstruction; positions are relative to the first gene's start codon

Regulated operons:
Operon fur
  Site: ATGATATTCACTTTCAG at -30 (score 5.3)
  fur (GSU1379): Ferric uptake regulation protein FUR
Operon feoB1-Gura_3000-ideR
  Site: CTGAAAGTGATTTTCAC at -191 (score 5.2)
  feoB1 (GSU1380): Ferrous iron transport protein B
  Gura_3000 (GSU1381): hypothetical protein
  ideR (GSU1382): iron (metal) dependent repressor, DtxR family
Operon PF04966-feoA1
  Site: TTGAAAATGGAATTCAT at -83 (score 5.2)
  PF04966 (GSU3271): Iron-regulated porin, similar to carbohydrate-selective porin OprB
  feoA1 (GSU3270): Ferrous iron transport protein A
Operon GSU3274-Gmet_2833
  Site: GTGAAAAACATTTTCAA at -66 (score 5.5)
  GSU3274: cytochrome c family protein, putative
  Gmet_2833 (GSU3273): hypothetical protein

Biological process: Iron homeostasis
Effector: Iron ion, (Fe2+)
Regulator family: FUR
Regulator locus tag: GSU1379
Regulog: Fur - Desulfuromonadales
